Putative type II secretion system protein G (putative protein secretion protein for export G, gspG, UniProt P41442)

Organism: Escherichia coli K-12

Function:
Involved in a type II secretion system (T2SS, formerly general secretion pathway, GSP) for the export of proteins.

Reactions it takes part in:
Putative type II secretion system protein G => Putative type II secretion system protein G